EC 6.3.4.11: biotin-[methylcrotonoyl-CoA-carboxylase] ligase (BRENDA)
Reaction: ATP + biotin + apo-[3-methylcrotonoyl-CoA:carbon-dioxide ligase (ADP-forming)] = AMP + diphosphate + [3-methylcrotonoyl-CoA:carbon-dioxide ligase (ADP-forming)]
Class: Ligases > Forming carbon-nitrogen bonds > Other carbon-nitrogen ligases
Synonyms: Biotin-[methylcrotonyl-CoA-carboxylase] synthetase, Biotin-beta-methylcrotonyl coenzyme A carboxylase synthetase, Beta-methylcrotonyl coenzyme A holocarboxylase synthetase, Synthetase, biotin-beta-methylcrotonyl coenzyme A carboxylase
KEGG pathways: Biotin metabolism

Protein in Achromobacter sp.: IVS-W [Höpner 1965]
Reaction and mechanism in Achromobacter sp.: ATP + biotin + apo-[3-methylcrotonoyl-CoA:carbon-dioxide ligase (ADP-forming)] = AMP + diphosphate + [3-methylcrotonoyl-CoA:carbon-dioxide ligase (ADP-forming)] (the first reaction step is the reversible formation of biotinyl adenylate, the biotin residue is transferred to the apoenzyme in a second step) [Höpner 1965]
Substrates and products in Achromobacter sp.: ATP + biotin + apo-[3-methylcrotonyl-CoA:carbondioxide ligase (ADP-forming)] -> AMP + diphosphate + [3-methylcrotonyl-CoA:carbondioxide ligase (ADP-forming)] (biotin is transferred specifically to the epsilon-amino groups of lysine residues located in apocenters) [Höpner 1965]
Metals and ions in Achromobacter sp.: Mg2+ (required) [Höpner 1965]
pH optimum in Achromobacter sp.: 8 [Höpner 1965]
pH range in Achromobacter sp.: 7.4-8.5 (85% of maximal activity at pH 7.4 and 8.5) [Höpner 1965]
Storage in Achromobacter sp.: -16°C, stable for several months [Höpner 1965]

Protein in Achromobacter sp. IVS-W: IVS-W [Höpner 1965]
Substrates and products in Achromobacter sp. IVS-W: ATP + biotin + apo-[3-methylcrotonyl-CoA:carbondioxide ligase (ADP-forming)] -> AMP + diphosphate + [3-methylcrotonyl-CoA:carbondioxide ligase (ADP-forming)] (biotin is transferred specifically to the epsilon-amino groups of lysine residues located in apocenters) [Höpner 1965]

Protein in Propionibacterium freudenreichii subsp. shermanii: studied in [Höpner 1965]
Substrates and products in Propionibacterium freudenreichii subsp. shermanii: ATP + biotin + apo-[3-methylcrotonyl-CoA:carbondioxide ligase (ADP-forming)] -> AMP + diphosphate + [3-methylcrotonyl-CoA:carbondioxide ligase (ADP-forming)] [Höpner 1965]

References:
[Höpner 1965] Höpner, T.; Knappe, J. Einbau von Biotin in beta-Methylcrotonyl-CoA-carboxylase durch Holocarboxylase-synthetase (1965), Biochem. Z., 342, 190-206.